Polypeptide chain elongation in Mycobacterium tuberculosis (strain CDC 1551 / Oshkosh)

Class: Protein biosynthesis

Member: Elongation factor P, gene efp (MT2609), UniProt P9WNM2
  Location: Cytoplasm
  Function: Involved in peptide bond synthesis. Stimulates efficient translation and peptide-bond synthesis on native or reconstituted 70S ribosomes in vitro. Probably functions indirectly by altering the affinity of the ribosome for aminoacyl-tRNA, thus increasing their reactivity as acceptors for peptidyl transferase (By similarity).
